Enzyme: L-amino-acid alpha-ligase
EC 6.3.2.28
Class: Ligases > Forming carbon-nitrogen bonds > Acid-D-amino-acid ligases (peptide synthases)
Systematic name: L-amino acid:L-amino acid ligase (ADP-forming)
Also called: L-amino acid alpha-ligase; bacilysin synthetase; YwfE; L-amino acid ligase

## Reaction
- ATP + an L-amino acid + an L-amino acid = ADP + phosphate + L-aminoacyl-L-amino acid

## Substrates
- ATP; L-amino acid

## Products
- ADP; phosphate; L-aminoacyl-L-amino acid

## Comment
- The enzyme from Bacillus sp. requires Mg2+ or Mn2+ for activity. While the enzyme has extremely broad substrate specificity, it does not accept highly charged amino acids, such as Lys, Arg, Glu and Asp, nor does it react with secondary amines such as Pro. The N-terminal residue of the alpha-dipeptide formed seems to be limited to Ala, Gly, Ser, Thr and Met (with Ala and Ser being the most preferred), whereas the C-terminal residue seems to allow for a wider variety of amino acids (but with a preference for Met and Phe). However, not all combinations or dipeptides are formed. For example, while Ser is acceptable for the N-terminus and Thr for the C-terminus, a Ser-Thr dipeptide is not formed. D-Ala, D-Ser and D-Phe are not substrates. Belongs in the ATP-dependent carboxylate-amine/thiol ligase superfamily.

## References
- Tabata K et al. ywfE in Bacillus subtilis codes for a novel enzyme, L-amino acid ligase. J. Bacteriol. 187 (2005) 5195-202. Organism Bacillus subtilis [GN:bsu] PMID:16030213
